Caption: Schematic of the proposed metabolic map of strain CF. The red crosses (X) represent missing genes in the strain CF genome, whereas a red curved dashed line beside a reaction represents the absence of the essential cofactor. The black arrows represent nutrients imported from medium. Note that the threonine–glycine conversion (highlighted in blue) is catalyzed by promiscuous SHMT. Abbreviations for cofactors and enzymes involved in the reactions are listed below with full name: CfrA, chloroform reductive dehalogenase; PLP, pyridoxal phosphate; TDP, thiamine diphosphate; PK, pyruvate kinase; PPDK, pyruvate phosphate dikinase; FDH, formate dehydrogenase (molybdopterin); FHL, formate hydrogen lyase complex (molybdopterin); ACS, acetate:CoA ligase (AMP-forming); PFL, pyruvate formate-lyase; PFO, pyruvate-flavodoxin oxidoreductase (TDP); PCT, pyruvate carboxyl transferase (biotin); NDME, NADP-dependent malic enzyme (NADP); CS, citrate synthase; AH, aconitate hydratase; ICDH, isocitrate dehydrogenase (NADP); 2-OGs, 2-oxoglutarate:ferredoxin oxidoreductase (TDP); SCL, succinyl-CoA ligase; FH, fumarate hydratase; GK, glucokinase; PSP, phosphoserine phosphatase; OAD, oxaloacetate decarboxylase (biotin); SDH, succinate dehydrogenase(heme); SDHT, serine dehydratase; MDH, malate dehydrogenase; ICL, isocitrate lyase; MS, malate synthase; TAL, threonine aldolase (PLP); SHMT, serine hydroxymethyltransferase (PLP). Other abbreviations: CM, cytoplasmic membrane; CW, cell wall; Cyt b, cytochrome b; WL pathway, Wood–Ljungdahl pathway.
Paper: Refined experimental annotation reveals conserved corrinoid autotrophy in chloroform-respiring Dehalobacter isolates. Po-Hsiang Wang, et al. ISME J. 2017 Mar;11(3):626-640. PMC5322310, F3
Pathway figure: Schematic of the proposed metabolic map of strain CF
